MNXR103151: EX ppat

Reaction: phosphonate (MNXM1094019) [side 1] = phosphonate (MNXM1094019) [side 2]
Mass and charge balanced. Transport between compartments.
Compounds:
- phosphonate (MNXM1094019; chebi:16215), HO3P, charge -2, SMILES [H]P(=O)([O-])[O-]

The same reaction in each source database:
- BiGG EX_ppat_e (EX ppat): Phosphonate [model boundary] = Phosphonate [extracellular]
- BiGG EX_ppt_e (Phosphonate exchange): Phosphonate [model boundary] = Phosphonate [extracellular]
- BiGG PPTtex (Phosphonate transport via diffusion (extracellular to periplasm)): Phosphonate [periplasm] = Phosphonate [extracellular]
- ModelSEED rxn09185 (Phosphonate transport via diffusion (extracellular to periplasm); PPTtex; Phosphonate transport via diffusion): Phosphonate [inside] = Phosphonate [outside]
